Adenosine Phosphosulfate
Homo sapiens, Comparative Toxicogenomics Database, MeSH D000250

Effects on cell and tissue processes:
- [sodium arsenite affects adenosine metabolic process] which results in increased abundance of Adenosine Phosphosulfate, in Hep G2 Cells (PMID 38734222)
